Cd9 (MGI:MGI:88348)
GO-CAM causal activity model. Organism: Mus musculus.

Annotated activities:
- Cd9 acts causally upstream of or within negative regulation of cell population proliferation [direct assay: PMID 7650394]
- Cd9 has protein binding; input Igsf8 [physical interaction: PMID 11504738]
- Cd9 has protein binding; input Igsf8; occurs in main olfactory bulb [physical interaction: PMID 22687584]
- Cd9 has protein binding; input Psg17 [physical interaction: PMID 11805154]
Other statements:
- Cd9 (located in cell surface) [direct assay: PMID 28032533]
- Cd9 (located in external side of plasma membrane) [direct assay: PMID 15199151]
- Cd9 (located in extracellular exosome) [direct assay: PMID 24205035]
- Cd9 (located in plasma membrane) [author statement supported by traceable reference: PMID 11805154]